Pathway figure: Hypercatabolism and Anti-catabolic Therapies in the Persistent Inflammation, Immunosuppression, and Catabolism Syndrome
Paper: Hypercatabolism and Anti-catabolic Therapies in the Persistent Inflammation, Immunosuppression, and Catabolism Syndrome. Jinlin Zhang, et al. Front Nutr. 2022;9:941097. PMC9326442, F2
Text mining of the figure suggests these Homo sapiens genes: AKT1, AKT2, AKT3, IGF1, PIK3CA, PIK3CB, PIK3CD, PIK3CG, PIK3R3, PIK3R4, PIK3R5, PIK3R6, PIK3R1, PIK3R2

Caption: Gut dysfunction and its impact on catabolism. Gut dysfunction contributes to a hypercatabolic state in many ways. Gut hypoperfusion and increased epithelial apoptosis contribute to the intestinal barrier impairment, which is common in critically ill patients, leading to the increase in gut permeability and further hindering nutrient absorption from the small intestine. Alterations in intestinal microbiota such as Escherichia coli decrease protein synthesis through the IGF-1/PI3K/Akt signaling pathway. Changes in microbiota-derived metabolites such as SCFAs also lead to the development of hypercatabolism by inducing insulin resistance and lipolysis. Together, these alterations contribute to the hypercatabolic status in patients with PICS. IGF-1, insulin-like growth factor-1; PI3K, phosphoinositide 3-kinase; SCFAs, short-chain fatty acids; PICS, persistent inflammation, immunosuppression, and catabolism syndrome.
